Reaction: 5'-Phosphoribosylglycinamide + 10-Formyl-5-deazafolate <-> 5'-Phosphoribosyl-N-formylglycinamide + 5-Deazafolate (SABIO-RK)

Escherichia coli: phosphoribosylglycinamide formyltransferase (EC 2.1.2.2), purN (P08179). Source: Subcloning, characterization, and affinity labeling of Escherichia coli glycinamide ribonucleotide transformylase (PMID 2185839).
  - 5'-Phosphoribosylglycinamide + 10-Formyl-5-deazafolate => 5'-Phosphoribosyl-N-formylglycinamide + 5-Deazafolate; recombinant; 26 °C; Km(10-Formyl-5-deazafolate) 0.00019 ± 2e-05 M, concentration(unknown compound) 1e-09 to 5e-09 M, kcat 1.52 ± 0.11 s^-1, kcat/Km(10-Formyl-5-deazafolate) 8000 M^-1 s^-1, concentration(5'-Phosphoribosylglycinamide) 0.0002 M